TBXAS1: pathway-derived functional interactions
Reactome functional interaction network. Organism: Homo sapiens.

- TBXAS1 is acted on by [expression control] ETS1, TP53.